Possible Homo sapiens genes, matched automatically to the figure's text: PCBP2, TBK1, IRF3

Caption: The diagram illustrates the role of PCBP2 in immune evasion in prostate cancer. PCBP2 inhibits the enzymatic activity of cGAS, reducing the conversion of ATP and GTP into cGAMP. The activation of the downstream cGAS-STING signaling pathway is suppressed, leading to decreased phosphorylation and activation of STING, TBK1, and IRF3. This results in the attenuation of the immune response against prostate cancer cells
Paper: PCBP2 promotes immune evasion via cGAS-STING pathway in biochemical recurrence of prostate cancer. Zeng Zhou, et al. APL Bioeng. 2025 Mar;9(1). PMC11884866, F10
Pathway figure: Diagram illustrates the role of PCBP2 in immune evasion in prostate cancer
